Relations of Homo sapiens RNA45S5 in Comparative Toxicogenomics Database, through Pathway Commons

RNA45S5 is affected by Bisphenol B [PMID 32387340]; picene [PMID 32251684].